Ortholog: UDP-D-galactose:(glucosyl)LPS alpha-1,6-D-galactosyltransferase
KEGG ortholog K02840
Symbol: waaB, rfaB
EC: 2.4.1.-

## Pathways
* Lipopolysaccharide biosynthesis (map00540)
* Metabolic pathways (map01100)

## Functional classification
* KEGG Orthology (KO) > Brite Hierarchies > Protein families: metabolism > Lipopolysaccharide biosynthesis proteins
* Lipopolysaccharide biosynthesis proteins > Core region

## Genes in model organisms
* Escherichia coli K-12 MG1655: waaB

## Cross-references
* COG: COG0438
* GO: 0008921
* CAZy: GT4

## References
* Heinrichs DE et al. The assembly system for the lipopolysaccharide R2 core-type of Escherichia coli is a hybrid of those found in Escherichia coli K-12 and Salmonella enterica. Structure and function of the R2 WaaK and WaaL homologs. J Biol Chem 273:8849-59 (1998) PMID:9535865
